IMP biosynthesis via de novo pathway in Parvibaculum lavamentivorans (strain DS-1 / DSM 13023 / NCIMB 13966)

Class: Purine metabolism

Sub-pathway: 5-amino-1-(5-phospho-D-ribosyl)imidazole from N(2)-formyl-N(1)-(5-phospho-D-ribosyl)glycinamide
Step 1 of 2: Phosphoribosylformylglycinamidine synthase subunit PurL, gene purL (Plav_2586), UniProt A7HWB1, EC 6.3.5.3
  N(2)-formyl-N(1)-(5-phospho-beta-D-ribosyl)glycinamide + L-glutamine + ATP + H2O = 2-formamido-N(1)-(5-O-phospho-beta-D-ribosyl)acetamidine + L-glutamate + ADP + phosphate + H(+) [RHEA:17129]
  Location: Cytoplasm
  Function: Part of the phosphoribosylformylglycinamidine synthase complex involved in the purines biosynthetic pathway. Catalyzes the ATP-dependent conversion of formylglycinamide ribonucleotide (FGAR) and glutamine to yield formylglycinamidine ribonucleotide (FGAM) and glutamate. The FGAM synthase complex is composed of three subunits. PurQ produces an ammonia molecule by converting glutamine to glutamate. PurL transfers the ammonia molecule to FGAR to form FGAM in an ATP-dependent manner. PurS interacts with PurQ and PurL and is thought to assist in the transfer of the ammonia molecule from PurQ to PurL.
  Evidence for the pathway: by sequence model
Step 2 of 2: Phosphoribosylformylglycinamidine cyclo-ligase, gene purM (Plav_3331), UniProt A7HYF2, EC 6.3.3.1
  2-formamido-N(1)-(5-O-phospho-beta-D-ribosyl)acetamidine + ATP = 5-amino-1-(5-phospho-beta-D-ribosyl)imidazole + ADP + phosphate + H(+) [RHEA:23032]
  Location: Cytoplasm
  Evidence for the pathway: by sequence model

Sub-pathway: 5-amino-1-(5-phospho-D-ribosyl)imidazole-4-carboxamide from 5-amino-1-(5-phospho-D-ribosyl)imidazole-4-carboxylate
Step 1 of 2: Phosphoribosylaminoimidazole-succinocarboxamide synthase, gene purC (Plav_2589), UniProt A7HWB4, EC 6.3.2.6
  5-amino-1-(5-phospho-D-ribosyl)imidazole-4-carboxylate + L-aspartate + ATP = (2S)-2-[5-amino-1-(5-phospho-beta-D-ribosyl)imidazole-4-carboxamido]succinate + ADP + phosphate + 2 H(+) [RHEA:22628]
  Evidence for the pathway: by sequence model

Sub-pathway: 5-formamido-1-(5-phospho-D-ribosyl)imidazole-4-carboxamide from 5-amino-1-(5-phospho-D-ribosyl)imidazole-4-carboxamide (10-formyl THF route)
Step 1 of 1: Bifunctional purine biosynthesis protein PurH, gene purH (Plav_1319), UniProt A7HSQ6, EC 2.1.2.3, 3.5.4.10
  (6R)-10-formyltetrahydrofolate + 5-amino-1-(5-phospho-beta-D-ribosyl)imidazole-4-carboxamide = 5-formamido-1-(5-phospho-D-ribosyl)imidazole-4-carboxamide + (6S)-5,6,7,8-tetrahydrofolate [RHEA:22192]
  IMP + H2O = 5-formamido-1-(5-phospho-D-ribosyl)imidazole-4-carboxamide [RHEA:18445]
  Evidence for the pathway: by sequence model

Sub-pathway: IMP from 5-formamido-1-(5-phospho-D-ribosyl)imidazole-4-carboxamide
Step 1 of 1: Bifunctional purine biosynthesis protein PurH, gene purH (Plav_1319), UniProt A7HSQ6, EC 2.1.2.3, 3.5.4.10
  (6R)-10-formyltetrahydrofolate + 5-amino-1-(5-phospho-beta-D-ribosyl)imidazole-4-carboxamide = 5-formamido-1-(5-phospho-D-ribosyl)imidazole-4-carboxamide + (6S)-5,6,7,8-tetrahydrofolate [RHEA:22192]
  IMP + H2O = 5-formamido-1-(5-phospho-D-ribosyl)imidazole-4-carboxamide [RHEA:18445]
  Evidence for the pathway: by sequence model
